A tailoring enzyme of natural product biosynthesis.

Cofactors: SAM
N-methylation of peptide bond in ustiloxin biosynthesis. Was previously associated to MIBiG ID BGC0000627 (retired GenPept ID 'EED49429.1')

Reaction 1: methylation. N-methylation of N-desmethylustiloxin F to ustiloxin F
  CC[C@@]1(C)Oc2cc(ccc2O)[C@@H](O)[C@H](N)C(=O)N[C@@H](C)C(=O)N[C@@H]1C(=O)NCC(=O)O => CC[C@@]1(C)Oc2cc(ccc2O)[C@@H](O)[C@H](NC)C(=O)N[C@@H](C)C(=O)N[C@@H]1C(=O)NCC(=O)O (N-methylation of N-desmethylustiloxin F to ustiloxin F) [intermediate]
  reaction SMARTS: [#8:1]=[#6:2]1-[#6@:22](-[#6@@:24](-[#6:26]2:[#6:32]:[#6:31]:[#6:29](-[#8:30]):[#6:28](-[#8:20]-[#6@@:16](-[#6:18]-[#6:19])(\[#6:17])-[#6@@:8](\[#6:9](=[#8:15])-[#7:10]-[#6:11]-[#6:12](=[#8:14])-[#8:13])-[#7:7]-[#6:6](=[#8:21])-[#6@:4](/[#6:5])-[#7:3]-1):[#6:27]:2)/[#8:25])/[#7:23]>>[#8:1]=[#6:2]1-[#6@:22](-[#6@@:24](-[#6:26]2:[#6:32]:[#6:31]:[#6:29](-[#8:30]):[#6:28](-[#8:20]-[#6@@:16](-[#6:18]-[#6:19])(\[#6:17])-[#6@@:8](\[#6:9](=[#8:15])-[#7:10]-[#6:11]-[#6:12](=[#8:14])-[#8:13])-[#7:7]-[#6:6](=[#8:21])-[#6@:4](/[#6:5])-[#7:3]-1):[#6:27]:2)/[#8:25])/[#7:23]-[#6]
  evidence: Heterologous expression, Knock-out studies; doi:10.1002/anie.201602611

References: doi:10.1002/anie.201602611

The enzyme is UstM, N-Methyltransferase (MITE MITE0000289; uniprot UPI00018F617E).